A compound

Properties
* Formula: C82H58O52
* Exact mass: 1874.1894
* Mol weight: 1875.30

Classification
* Phytochemical compounds > Others > Tannins and galloyl derivatives > Ellagitannins

Name of this compound: Rugosin D
KEGG compound C10240

Cross-references
* CAS: 84754-11-0
* PubChem: 12426
* KNApSAcK: C00002937
* NIKKAJI: J362.269J
